Relations of Homo sapiens P4HA1 in KEGG, through Pathway Commons
The pairs below are inferred automatically from reactions and complexes. Any citations are for those, not for the pair itself.

P4HA1 catalyses a step that follows the step catalysed by BBOX1; NIT2; OXCT2; PLOD1; PLOD2; PLOD3; TMLHE.
P4HA1 catalyses a step that precedes the step catalysed by BBOX1; L2HGDH; OXCT2; PARS2; PLOD1; PLOD2; PLOD3; TMLHE.